1 reaction in ModelSEED biochemistry, ordered through shared intermediates.

1. rxn00055 | S-adenosyl-L-methionine:S-adenosyl-L-methionine 3-amino-3-carboxypropyltransferase | 3 S-Adenosyl-L-methionine <=> 4 H+ + 3 5-Methylthioadenosine + Nicotianamine | EC 2.5.1.43

These steps belong to the MetaCyc pathway L-nicotianamine biosynthesis.
Classes: Siderophore Biosynthesis; Secondary Metabolite Biosynthesis
Contained in: 2'-deoxymugineic acid phytosiderophore biosynthesis